Reaction: H2O + Gly-Ala-Ala <-> Glycine + Ala-Ala (SABIO-RK)

Lactococcus lactis subsp. cremoris: Aminopeptidases (EC 3.4.11), pepT (Q76HM7). Source: Characterization and kinetic analysis of enzyme-substrate recognition by three recombinant lactococcal tripeptidases (PMID 15752689).
  H2O + Gly-Ala-Ala => Glycine + Ala-Ala; rate law Michaelis-Menten; recombinant; pH 7.5, 37 °C; kcat 850 s^-1
Lactococcus lactis subsp. hordniae: Aminopeptidases (EC 3.4.11), pepT (Q84BV2). Source: Characterization and kinetic analysis of enzyme-substrate recognition by three recombinant lactococcal tripeptidases (PMID 15752689).
  Gly-Ala-Ala + H2O => Glycine + Ala-Ala; rate law Michaelis-Menten; recombinant; pH 7.5, 37 °C; kcat 1015 s^-1
Lactococcus lactis subsp. lactis bv. Diacetylactis: Aminopeptidases (EC 3.4.11), pepT (Q76HM5). Source: Characterization and kinetic analysis of enzyme-substrate recognition by three recombinant lactococcal tripeptidases (PMID 15752689).
  H2O + Gly-Ala-Ala => Ala-Ala + Glycine; rate law Michaelis-Menten; recombinant; pH 7.5, 37 °C; kcat 616 ± 45 s^-1, Km(Gly-Ala-Ala) 0.00039 ± 7e-05 M, kcat/Km(Gly-Ala-Ala) 1.58e+06 M^-1 s^-1